# 1-[(15Z)-Tetracos-15-enoyl]-2-acyl-[phosphoglycerolipid]
KEGG compound C22020

Properties:
- Formula: C28H51O8PR2

Reactions:
- 1-Tetracosanoyl-2-acyl-[phosphoglycerolipid] + 2 Ferrocytochrome b5 + Oxygen + 2 H+ <=> 1-[(15Z)-Tetracos-15-enoyl]-2-acyl-[phosphoglycerolipid] + 2 Ferricytochrome b5 + 2 H2O (R12234, EC 1.14.19.75)

Comment:
- Generic compound in reaction hierarchy

Cross-references:
- PubChem: 384585080
